Curated chemical-gene interactions, Comparative Toxicogenomics Database
Organism: Mus musculus

The compound results in decreased expression of mRNA:
- Ccl2, Ccl4, Ccl5, Ifng (PMID 21607992)
- Il1b, Il6, Ncf2, Nos2 (PMID 21396992)

The compound affects the expression of mRNA:
- Ccl3, Csf1, Csf1r, Tnf, Tnfrsf1a (PMID 21607992)

Interactions in context:
- [[Industrial Waste results in increased abundance of Water Pollutants] which co-treated with the compound] results in decreased expression of CCL3 mRNA (PMID 21940034)
- Ozone inhibits the reaction [[[Industrial Waste results in increased abundance of Water Pollutants] which co-treated with the compound] results in decreased expression of CCL3 mRNA] (PMID 21940034)
- [[Industrial Waste results in increased abundance of Water Pollutants] which co-treated with the compound] results in decreased expression of CCL4 mRNA (PMID 21940034)
- Ozone inhibits the reaction [[[Industrial Waste results in increased abundance of Water Pollutants] which co-treated with the compound] results in decreased expression of CCL4 mRNA] (PMID 21940034)
- [[Industrial Waste results in increased abundance of Water Pollutants] which co-treated with the compound] results in decreased expression of CSF1 mRNA (PMID 21940034)
- Ozone inhibits the reaction [[[Industrial Waste results in increased abundance of Water Pollutants] which co-treated with the compound] results in decreased expression of CSF1 mRNA] (PMID 21940034)
- [[Industrial Waste results in increased abundance of Water Pollutants] which co-treated with the compound] inhibits the reaction [[Lipopolysaccharides co-treated with IFNG] results in increased expression of NOS1 mRNA] (PMID 21940034)
- [[Industrial Waste results in increased abundance of Water Pollutants] which co-treated with the compound] results in decreased expression of IFNG mRNA (PMID 21940034)
- Ozone inhibits the reaction [[[Industrial Waste results in increased abundance of Water Pollutants] which co-treated with the compound] inhibits the reaction [[Lipopolysaccharides co-treated with IFNG] results in increased expression of NOS1 mRNA]] (PMID 21940034)
- Ozone inhibits the reaction [[[Industrial Waste results in increased abundance of Water Pollutants] which co-treated with the compound] results in decreased expression of IFNG mRNA] (PMID 21940034)
- Ozone inhibits the reaction [[Water Pollutants co-treated with the compound co-treated with Lipopolysaccharides co-treated with IFNG] results in decreased expression of IL1 mRNA] (PMID 21940034)
- Ozone inhibits the reaction [[Water Pollutants co-treated with the compound co-treated with Lipopolysaccharides co-treated with IFNG] results in increased expression of IL12B mRNA] (PMID 21940034)
- Ozone inhibits the reaction [[Water Pollutants co-treated with the compound co-treated with Lipopolysaccharides co-treated with IFNG] results in increased expression of TNF mRNA] (PMID 21940034)
- [Water Pollutants co-treated with the compound co-treated with Lipopolysaccharides co-treated with IFNG] results in decreased expression of IL1 mRNA (PMID 21940034)
- [Water Pollutants co-treated with the compound co-treated with Lipopolysaccharides co-treated with IFNG] results in increased expression of IL12B mRNA (PMID 21940034)
- [Water Pollutants co-treated with the compound co-treated with Lipopolysaccharides co-treated with IFNG] results in increased expression of TNF mRNA (PMID 21940034)
- [[Industrial Waste results in increased abundance of Water Pollutants] which co-treated with the compound] results in decreased expression of IL1 mRNA (PMID 21940034)
- Ozone inhibits the reaction [[[Industrial Waste results in increased abundance of Water Pollutants] which co-treated with the compound] results in decreased expression of IL1 mRNA] (PMID 21940034)
- [[Industrial Waste results in increased abundance of Water Pollutants] which co-treated with the compound] results in decreased expression of IL12B mRNA (PMID 21940034)
- Ozone inhibits the reaction [[[Industrial Waste results in increased abundance of Water Pollutants] which co-treated with the compound] results in decreased expression of IL12B mRNA] (PMID 21940034)
- [[Industrial Waste results in increased abundance of Water Pollutants] which co-treated with the compound] results in decreased expression of IL6 mRNA (PMID 21940034)
- Ozone inhibits the reaction [[[Industrial Waste results in increased abundance of Water Pollutants] which co-treated with the compound] results in decreased expression of IL6 mRNA] (PMID 21940034)
- [[Industrial Waste results in increased abundance of Water Pollutants] which co-treated with the compound] results in decreased expression of P47PHOX mRNA (PMID 21940034)
- [[Industrial Waste results in increased abundance of Water Pollutants] which co-treated with the compound] results in decreased expression of P67PHOX mRNA (PMID 21940034)
- [[Industrial Waste results in increased abundance of Water Pollutants] which co-treated with the compound] results in decreased expression of TNF mRNA (PMID 21940034)
- [[Industrial Waste results in increased abundance of Water Pollutants] which co-treated with the compound] results in increased expression of TNF mRNA (PMID 21940034)
- Ozone inhibits the reaction [[[Industrial Waste results in increased abundance of Water Pollutants] which co-treated with the compound] results in decreased expression of TNF mRNA] (PMID 21940034)
- Ozone inhibits the reaction [[[Industrial Waste results in increased abundance of Water Pollutants] which co-treated with the compound] results in increased expression of TNF mRNA] (PMID 21940034)

Effects on cell and tissue processes:
- the compound results in increased negative regulation of phagocytosis, in Peritoneal Cavity, Macrophages, Cells, Cultured (PMID 21607992)
- [[Industrial Waste results in increased abundance of Water Pollutants] which co-treated with the compound] promotes the reaction [[Lipopolysaccharides co-treated with IFNG] results in increased nitric oxide biosynthetic process], in Bone Marrow, Macrophages (PMID 21940034)
- Ozone inhibits the reaction [[[Industrial Waste results in increased abundance of Water Pollutants] which co-treated with the compound] promotes the reaction [[Lipopolysaccharides co-treated with IFNG] results in increased nitric oxide biosynthetic process]], in Bone Marrow, Macrophages (PMID 21940034)
- [[Industrial Waste results in increased abundance of Water Pollutants] which co-treated with the compound] results in decreased phagocytosis, in Bone Marrow, Macrophages (PMID 21940034)
- Ozone inhibits the reaction [[[Industrial Waste results in increased abundance of Water Pollutants] which co-treated with the compound] results in decreased phagocytosis], in Bone Marrow, Macrophages (PMID 21940034)
- Ozone inhibits the reaction [[[Industrial Waste results in increased abundance of Water Pollutants] which co-treated with the compound] promotes the reaction [[Lipopolysaccharides co-treated with IFNG] results in increased reactive oxygen species biosynthetic process]], in Bone Marrow, Macrophages (PMID 21940034)

Compound: naphthenic acid (MeSH C046170)
